S-adenosylmethioninamine biosynthesis in Bacillus licheniformis (strain ATCC 14580 / DSM 13 / JCM 2505 / CCUG 7422 / NBRC 12200 / NCIMB 9375 / NCTC 10341 / NRRL NRS-1264 / Gibson 46)

Class: Amine and polyamine biosynthesis

Sub-pathway: S-adenosylmethioninamine from S-adenosyl-L-methionine
Step 1 of 1: S-adenosylmethionine decarboxylase proenzyme, gene speH (BLi03051), UniProt Q65G98, EC 4.1.1.50
  S-adenosyl-L-methionine + H(+) = S-adenosyl 3-(methylsulfanyl)propylamine + CO2 [RHEA:15981]
  Cofactors: pyruvate
  Evidence for the pathway: by sequence model
